# Homoisocitrate
KEGG compound C05662
Also called: 3-Carboxy-2-hydroxyadipate; (-)-1-Hydroxy-1,2,4-butanetricarboxylate; (1R,2S)-1-Hydroxybutane-1,2,4-tricarboxylate; (-)-threo-Homoisocitrate

## Properties
* Formula: C7H10O7
* Exact mass: 206.0427
* Mol weight: 206.15

## Reactions
* Homoisocitrate + NAD+ <=> 2-Oxoadipate + CO2 + NADH + H+ (R01934, EC 1.1.1.286, 1.1.1.87)
* Homoisocitrate <=> (Z)-But-1-ene-1,2,4-tricarboxylate + H2O (R04371, EC 4.2.1.114, 4.2.1.36)
* Homoisocitrate + NAD+ <=> Oxaloglutarate + NADH + H+ (R04862, EC 1.1.1.286, 1.1.1.87)
* (R)-2-Hydroxybutane-1,2,4-tricarboxylate <=> Homoisocitrate (R09720, EC 4.2.1.114)

## Pathways
* Lysine biosynthesis (map00300)
* Metabolic pathways (map01100)
* Biosynthesis of secondary metabolites (map01110)
* Microbial metabolism in diverse environments (map01120)
* 2-Oxocarboxylic acid metabolism (map01210)
* Biosynthesis of amino acids (map01230)
* Biosynthesis of cofactors (map01240)

## Modules
* Lysine biosynthesis, AAA pathway, 2-oxoglutarate => 2-aminoadipate => lysine (M00030)
* Lysine biosynthesis, 2-oxoglutarate => 2-oxoadipate (M00433)
* 2-Oxocarboxylic acid chain extension, 2-oxoglutarate => 2-oxoadipate => 2-oxopimelate => 2-oxosuberate (M00608)

## Cross-references
* PubChem: 7972
* ChEBI: 15404 30903 30904
* PDB-CCD: 48Y[PDBj]
* NIKKAJI: J2.204.427C
